Pathway figure: Potential therapeutic effect of TCM on AP
Paper: Understanding the treatment of acute pancreatitis and its complications -a database for assessing traditional Chinese medicine use. Xin Zhou, et al. Front Pharmacol. 2025;16(NA). PMC12231362, F1
Candidate Homo sapiens genes, from OCR of the figure and alias matching: KEAP1, CTSB, ORAI1, NLRP3

Caption: The potential therapeutic effect of TCM on AP. Natural medicines can ameliorate AP by inhibiting abnormal trypsin activation, calcium overload, inflammatory responses, and oxidative stress. These effects are mediated by regulating CTSB, ORAI1, NF-κB, and ROS signaling pathways
